Regulog: T-box(Thr) - Bacillales
Species: Bacillales
Database: RegPrecise 3
Biological process: Amino acid metabolism
Effector: Thr-tRNA
Regulator family: RF00230
Regulator type: RNA regulatory element
Genomes: Bacillus clausii KSM-K16 (2 genes); Oceanobacillus iheyensis HTE831 (1 genes); Bacillus subtilis subsp. subtilis str. 168 (2 genes); Bacillus cereus ATCC 14579 (7 genes); Geobacillus kaustophilus HTA426 (1 genes); Bacillus halodurans C-125 (1 genes); Bacillus licheniformis DSM 13 (2 genes); Bacillus pumilus SAFR-032 (2 genes); Paenibacillus sp. JDR-2 (2 genes); Bacillus amyloliquefaciens FZB42 (1 genes); Anoxybacillus flavithermus WK1 (1 genes)

Regulated gene orthologs, most conserved first:
- thrS (Threonyl-tRNA synthetase (EC 6.1.1.3)): 11 of 11 genomes (ABC2697, OB2154, BSU28950, BC4576, GK2719, BH3141, BLi03043, BPUM_2539, Pjdr2_4792, RBAM_025990, Aflv_0521)
- thrZ (Threonyl-tRNA synthetase (EC 6.1.1.3)): 6 of 11 genomes (ABC3978, BSU37560, BC2322, BLi00234, BPUM_0761, Pjdr2_1002)
- ykbA (Amino acid transporter): 1 of 11 genomes (BC5013)
- brnQ (Threonine transporter): 1 of 11 genomes (BC4550)
- hom (Homoserine dehydrogenase (EC 1.1.1.3)): 1 of 11 genomes (BC1964)
- thrC (Threonine synthase (EC 4.2.3.1)): 1 of 11 genomes (BC1965)
- thrB (Homoserine kinase (EC 2.7.1.39)): 1 of 11 genomes (BC1966)
